mRNA transport regulator MTR2
KEGG ortholog K14543
Symbol: MTR2

[Pathways]
- Ribosome biogenesis in eukaryotes (map03008)
- Nucleocytoplasmic transport (map03013)
- mRNA surveillance pathway (map03015)

[Functional classification]
- Messenger RNA biogenesis > Eukaryotic Type > mRNA surveillance and transport factors > Transport factors > Nuclear pore complex
- Ribosome biogenesis > Eukaryotic Type > Pre-60S particles > Export and cytoplasmic maturation factors

[Genes in model organisms]
- Saccharomyces cerevisiae (budding yeast): MTR2

[Cross-references]
- TC: 1.I.1

[References]
- Yao W et al. Nuclear export of ribosomal 60S subunits by the general mRNA export receptor Mex67-Mtr2. Mol Cell 26:51-62 (2007) doi:10.1016/j.molcel.2007.02.018
